MNXR194271: reaction in the MetaNetX namespace

Reaction: PMF (MNXM01) [side 1] + L-alanyl-L-proline (MNXM1371032) [side 1] = PMF (MNXM01) [side 2] + L-alanyl-L-proline (MNXM1371032) [side 2]
Mass and charge balanced. Transport between compartments.
Compounds:
- PMF (MNXM01; mnx:PMF), H, charge 1, SMILES [H+]
- L-alanyl-L-proline (MNXM1371032; chebi:155848), C8H14N2O3, charge 0, SMILES C[C@H]([NH3+])C(=O)N1CCC[C@H]1C(=O)[O-]

The same reaction in each source database:
- Rhea 64420: L-alanyl-L-proline(out) + H(+)(out) = L-alanyl-L-proline(in) + H(+)(in)
